ASH2L: innate immunity interactions
Curated in InnateDB. Organism: Homo sapiens.

- NME2 interacts with ASH2L (physical association; ASH2L dna). chromatin immunoprecipitation assay, epithelial cell of lung, lung adenocarcinoma cell line, PMID 25249619